ELP2: pathway-derived functional interactions
Reactome functional interaction network. Organism: Homo sapiens.

- ELP2 acts on [catalysis] H4C1.
- ELP2 is acted on by [expression control] SP1.
- ELP2 is functionally linked, without direction, to [same complex] ELP1, ELP3, ELP4, ELP5, ELP6.